D-serine + O2 + H2O = 3-hydroxypyruvate + H2O2 + NH4(+)
Rhea reaction RHEA:70951

Left side:
- D-serine [D-serine zwitterion]: CHEBI:35247; formula C3H7NO3, charge 0; SMILES [NH3+][C@H](CO)C(=O)[O-]
- O2 [dioxygen]: CHEBI:15379; formula O2, charge 0; SMILES O=O
- H2O [water]: CHEBI:15377; formula H2O, charge 0; SMILES O
Right side:
- 3-hydroxypyruvate: CHEBI:17180; formula C3H3O4, charge -1; SMILES O=C([O-])C(=O)CO
- H2O2 [hydrogen peroxide]: CHEBI:16240; formula H2O2, charge 0; SMILES OO
- NH4(+) [ammonium]: CHEBI:28938; formula H4N, charge 1; SMILES [NH4+]
Reaction SMILES (left to right): [NH3+][C@H](CO)C(=O)[O-].O=O.[H]O[H]>>O=C([O-])C(=O)CO.[H]OO[H].[H][N+]([H])([H])[H]
Status: approved, chemically balanced.
Gene Ontology function: GO:0003884 D-amino-acid oxidase activity
Specific form of: a D-alpha-amino acid + O2 + H2O = a 2-oxocarboxylate + H2O2 + NH4(+) (RHEA:21816)

Enzymes curated in Swiss-Prot (15 proteins, 15 organisms):
- Cryptococcus deuterogattii (strain R265) (Cryptococcus gattii VGII (strain R265)): DAO2, D-amino-acid oxidase 2 (A0A095C6S0; physiological direction left-to-right; experimental; PMID:26132227)
- Dictyostelium discoideum (Social amoeba): ddo-1, D-amino-acid oxidase (Q556W1; physiological direction left-to-right; experimental; PMID:29740415)
- Dugesia ryukyuensis (Freshwater planarian flatworm): daao, D-amino acid oxidase (T2HG31; physiological direction left-to-right; experimental; PMID:24434168)
- Homo sapiens (Human): DAO, D-amino-acid oxidase (P14920; physiological direction left-to-right; experimental; PMID:16616139, PMID:17303072, PMID:18544534, PMID:20567862, PMID:23219954, PMID:23391306, PMID:25701391, PMID:31799256, PMID:32730563, PMID:38035964, PMID:20368421)
- Mus musculus (Mouse): Dao, D-amino-acid oxidase (P18894; physiological direction left-to-right; experimental; PMID:20567862)
- Rasamsonia emersonii (Thermophilic fungus) (Talaromyces emersonii): DAO1, D-amino-acid oxidase (A0A499UB99; physiological direction left-to-right; experimental; PMID:31420577)
- Rattus norvegicus (Rat): Dao, D-amino-acid oxidase (O35078; physiological direction left-to-right; experimental; PMID:21981077)
- Rhodotorula toruloides (Yeast) (Rhodosporidium toruloides): DAO1, D-amino-acid oxidase (P80324; physiological direction left-to-right; experimental; PMID:26132227)
- Schizosaccharomyces pombe (strain 972 / ATCC 24843) (Fission yeast): dao1, D-amino-acid oxidase (Q9Y7N4; physiological direction left-to-right; experimental; PMID:22986818)
- Sus scrofa (Pig): DAO, D-amino-acid oxidase (P00371; physiological direction left-to-right; experimental; PMID:16751595, PMID:28592826)
- Trigonopsis variabilis (Yeast): DAO1, D-amino-acid oxidase (Q99042; physiological direction left-to-right; experimental; PMID:23157298)
- Cavia porcellus (Guinea pig): DAO, D-amino-acid oxidase (Q9Z1M5; physiological direction left-to-right; by similarity)
- Cricetulus griseus (Chinese hamster) (Cricetulus barabensis griseus): DAO, D-amino-acid oxidase (Q9Z302; physiological direction left-to-right; by similarity)
- Macaca fascicularis (Crab-eating macaque) (Cynomolgus monkey): DAO, D-amino-acid oxidase (A2V9Y8; physiological direction left-to-right; by similarity)
- Oryctolagus cuniculus (Rabbit): DAO, D-amino-acid oxidase (P22942; physiological direction left-to-right; by similarity)

Literature: PMID:17088322, PMID:31420577, PMID:17303072
